Pathway: L-tryptophan biosynthesis
Organism: Salmonella dublin (strain CT_02021853)

Class: Amino-acid biosynthesis

Sub-pathway: L-tryptophan from chorismate
Step 5 of 5: Tryptophan synthase alpha chain, gene trpA (SeD_A1601), UniProt B5FU65, EC 4.2.1.20
  (1S,2R)-1-C-(indol-3-yl)glycerol 3-phosphate + L-serine = D-glyceraldehyde 3-phosphate + L-tryptophan + H2O [RHEA:10532]
  Function: The alpha subunit is responsible for the aldol cleavage of indoleglycerol phosphate to indole and glyceraldehyde 3-phosphate.
  Evidence for the pathway: by sequence model
Step 5 of 5: Tryptophan synthase beta chain, gene trpB (SeD_A1602), UniProt B5FU66, EC 4.2.1.20
  (1S,2R)-1-C-(indol-3-yl)glycerol 3-phosphate + L-serine = D-glyceraldehyde 3-phosphate + L-tryptophan + H2O [RHEA:10532]
  Cofactors: pyridoxal 5'-phosphate
  Function: The beta subunit is responsible for the synthesis of L-tryptophan from indole and L-serine.
  Evidence for the pathway: by sequence model
